microRNA: hsa-miR-583
Species: Mus musculus
Database: miRTarBase
Content: experimentally tested microRNA to target interactions; genes are those of the organism named

Weak evidence from HITS-CLIP聽, PMID 24038734 (1):
- Map1b (microtubule-associated protein 1B)
